MGMT (Homo sapiens): relations recorded in HumanCyc
The pairs below are inferred automatically from reactions and complexes. Any citations are for those, not for the pair itself.

MGMT catalyses a step that follows the step catalysed by PARK7 [PMID 25416785].
MGMT controls consumption of DNA containing 6-O-methylguanine; peptidyl-cysteine.
MGMT controls production of DNA containing guanine.